Organism: Homo sapiens
Source: CollecTRI2
Regulator class: other regulator or complex
Content: signed links from curated resources and from text mining of abstracts (ExTRI2); counts in brackets are statements of an increase or a decrease

Activated targets (1):
- ODAM (odontogenic, ameloblast associated): GOA

Regulator: ITGB3 (integrin subunit beta 3)
